Relations of Homo sapiens IDI2 in HumanCyc, through Pathway Commons
The pairs below are inferred automatically from reactions and complexes. Any citations are for those, not for the pair itself.

IDI2 catalyses a step that precedes the step catalysed by TRIT1 [PMID 8806705, 11111046, 15870694, 17202134, 24126054, 24901367 and 1 more].